An overview of current drugs and prophylactic vaccines for coronavirus disease 2019 (COVID-19)
An overview of current drugs and prophylactic vaccines for coronavirus disease 2019 (COVID-19). Armina Alagheband Bahrami, et al. Cell Mol Biol Lett. 2022;27:38. PMC9100302, F1

The coronavirus replication cycle. Binding of the virion to the host cell receptor through its spike protein S1 subunit is the first step of the coronavirus life cycle. After receptor binding, the virus gains access to the cytosol by acid-dependent proteolytic cleavage of the S protein into S1 and S2 subunits. Then, after release of the viral genome, the replicase can be translated from the genomic RNA. Following this, viral RNA synthesis and viral replication–transcription complexes occur. Over the next step, viral structural proteins (S, E, and M) are translated from the RNA, thus inserting into the endoplasmic reticulum and moving to the endoplasmic reticulum–Golgi intermediate compartment (ERGIC). Then, multiple copies of the nucleocapsid (N protein) package genomic RNA can be seen. They interact with hydrophobic M proteins in the ERGIC, thereby serving direct assembly of the virion. Virions budded from the membranes of the ERGIC are then transported out of the cell through the exocytic pathway

Automatic matches of the figure's words to Homo sapiens gene names (unchecked): ACE2, AIR, NIN
